Pathway figure: Histology-Agnostic Drugs in the Treatment of Metastatic Castration-Resistant Prostate Cancer
Paper: The Role of Histology-Agnostic Drugs in the Treatment of Metastatic Castration-Resistant Prostate Cancer. Giovanni Maria Iannantuono, et al. Int J Mol Sci. 2022 Aug;23(15):8535. PMC9369092, F4
Text mining of the figure suggests these Homo sapiens genes: ANGPT1, ANGPT2, ANGPT4, AREG, BDNF, CSF1, EFNA1, EFNA2, EFNA3, EFNA4, EFNA5, EGF, EREG, FGF1, FGF10, FGF16, FGF17, FGF18, FGF19, FGF2, FGF20, FGF21, FGF22, FGF23, FGF3, FGF4, FGF5, FGF6, FGF7, FGF8, FGF9, FLT3LG, HGF, IGF1, IGF2, INS, KITLG, NGF, NTF3, NTF4, PDGFA, PDGFB, PDGFC, PDGFD, PGF, TGFA, VEGFA, VEGFB, VEGFC, VEGFD, MTG1, ZHX2, ARAF, BRAF, RAF1, MAP2K7, MAP2K1, MAP2K2, EPHB2, MAPK1, MAPK3, KRAS, HRAS, NRAS, ELK1, KCNH4, KCNH8

Caption: The RAS/RAF/MEK/ERK pathway is an essential molecular pathway among all MAPK signal transduction pathways and plays a crucial role in several cellular processes, including proliferation, differentiation, apoptosis, and stress responses. Abbreviations: ETS-like-1 (ELK-1); extracellular signal-regulated kinase (ERK); mitogen-activated protein kinase (MEK); rapidly accelerated fibrosarcoma (RAF); rat sarcoma virus (RAS). “Created with BioRender.com”.
